MNXR206561: reaction in the MetaNetX namespace

Reaction: nitrite + gama-tocopheroxyl radical = 5-nitro-gama-tocopherol
Not balanced or not checked.
Compounds:
- nitrite (MNXM107; chebi:16301), NO2, charge -1, SMILES O=N[O-]
- gama-tocopheroxyl radical (MNXM1372795; vmhM:CE7047), C28H47O2, charge 0, SMILES CC1=C(C)C(=O)C=C2CCC(C)(CCCC(C)CCCC(C)CCCC(C)C)O[C]21
- 5-nitro-gama-tocopherol (MNXM1560429; vmhM:CE5986), C28H47NO4, charge 0, SMILES CC1=C(O)C([N+](=O)[O-])=C2CCC(C)(CCCC(C)CCCC(C)CCCC(C)C)OC2=C1C

The same reaction in each source database:
- VMH RE2705C: Nitrite + gama-tocopheroxyl radical => 5-nitro-gama-tocopherol
